MNXR154237: Acyl CoA dehydrogenase Phenylpentanoyl CoA

Reaction: Phenyl pent 2 enoyl CoA (MNXM1094025) + FADH2 (MNXM1105762) = Phenyl Pentanoyl CoA Phe C50CoA (MNXM1094026) + FAD (MNXM1364149)
Not balanced or not checked.
Compounds:
- Phenyl pent 2 enoyl CoA (MNXM1094025; biggM:ppt2coa)
- FADH2 (MNXM1105762; chebi:58307), C27H33N9O15P2, charge -2, SMILES CC1=CC2=C(C=C1C)N(C[C@H](O)[C@H](O)[C@H](O)COP(=O)([O-])OP(=O)([O-])OC[C@H]1O[C@@H](N3C=NC4=C3N=CN=C4N)[C@H](O)[C@@H]1O)C1=C(N2)C(=O)NC(=O)N1
- Phenyl Pentanoyl CoA Phe C50CoA (MNXM1094026; biggM:pptcoa)
- FAD (MNXM1364149; chebi:57692), C27H33N9O15P2, charge 0, SMILES CC1=CC2=C(C=C1C)N(C[C@H](O)[C@H](O)[C@H](O)COP(=O)(O)OP(=O)(O)OC[C@H]1O[C@@H](N3C=NC4=C3N=CN=C4N)[C@H](O)[C@@H]1O)C1=NC(=O)NC(=O)C1=N2

The same reaction in each source database:
- BiGG ACOAD17f (Acyl CoA dehydrogenase Phenylpentanoyl CoA): Flavin adenine dinucleotide reduced + Phenyl pent 2 enoyl CoA = Flavin adenine dinucleotide oxidized + Phenyl Pentanoyl CoA Phe C50CoA
